Ligand: calcitonin (salmon)
Type: peptide, approved drug

Targets:
AMY1 receptor [CALCR|RAMP1] (agonist, full agonist; human)
AMY1 receptor [Calcr|Ramp1] (agonist, full agonist; pKi 9.0; rat; PMID 10385705)
AMY3 receptor [Calcr|Ramp3] (agonist, full agonist; pKi 8.2; rat; PMID 10385705)
AMY3 receptor [CALCR|RAMP3] (agonist, full agonist; human)
CT receptor [CALCR] (agonist, full agonist; pEC50 7.6-11.1; human; PMID 14623894, 7769107, 7588285, 8828514)